MIBiG BGC0002080: stieleriacine A1, stieleriacine A2, stieleriacine B1, stieleriacine B2 and 1 more

Organism: Stieleria maiorica (NCBI taxon 2795974)
Biosynthetic class: other, trna-derived
Locus: CP036264.1, positions 5274681-5314440
Annotation: completeness unknown, quality questionable.

Compounds
- stieleriacine A1: C22H31NO4, 373.2300 Da; SMILES CCCCCCCCC/C=C/C(=O)N/C(=C\C1=CC(C)=C(O)C=C1)C(=O)O; bioactivity: antibacterial at 50.0 µg/mL; database ids npatlas:NPA033126
- stieleriacine A2: SMILES CCCCCCCCC/C=C/C(=O)N/C(=C/C1=CC(C)=C(O)C=C1)C(=O)O; bioactivity: antibacterial at 50.0 µg/mL; database ids npatlas:NPA033127
- stieleriacine B1: SMILES CCCCCCCCCCCC(=O)N/C(=C\C1=CC(C)=C(O)C=C1)C(=O)O; bioactivity: antibacterial at 50.0 µg/mL; database ids npatlas:NPA033128
- stieleriacine B2: SMILES CCCCCCCCCCCC(=O)N/C(=C/C1=CC(C)=C(O)C=C1)C(=O)O; bioactivity: antibacterial at 67.0 µg/mL; database ids npatlas:NPA033125
- stieleriacine C: SMILES CCCCCCCCCCCC(=O)N[C@@H](CC1=CC(C)=C(O)C=C1)C(=O)O; bioactivity: antibacterial at 50.0 µg/mL; database ids npatlas:NPA033129

Genes, in cluster order
- Mal15_37240 (QEF99658.1): Fatty acid desaturase
- dnrK (Mal15_37250, QEF99659.1): Carminomycin 4-O-methyltransferase. predicted role: biosynthetic, additional; EC 2.1.1.-
- tcdA_2 (Mal15_37260, QEF99660.1): tRNA threonylcarbamoyladenosine dehydratase. predicted role: biosynthetic, additional; domains ThiF; EC 6.1.-.-
- sdrD_4 (Mal15_37270, QEF99661.1): Serine-aspartate repeat-containing protein D precursor
- sdrD_5 (Mal15_37280, QEF99662.1): Serine-aspartate repeat-containing protein D precursor
- Mal15_37290 (QEF99663.1): hypothetical protein
- Mal15_37300 (QEF99664.1): PEP-CTERM motif protein
- Mal15_37310 (QEF99665.1): hypothetical protein. predicted role: biosynthetic, additional; domains PF00881
- Mal15_37320 (QEF99666.1): hypothetical protein
- fabF_5 (Mal15_37330, QEF99667.1): 3-oxoacyl-[acyl-carrier-protein] synthase 2. predicted role: biosynthetic, additional; domain order PKS_KS(Iterative-KS); EC 2.3.1.179
- Mal15_37340 (QEF99668.1): hypothetical protein. predicted role: biosynthetic; domains NasY
- Mal15_37350 (QEF99669.1): hypothetical protein
- degU_2 (Mal15_37360, QEF99670.1): Transcriptional regulatory protein DegU. predicted role: regulatory
- Mal15_37370 (QEF99671.1): hypothetical protein. predicted role: biosynthetic; domains NasY
- Mal15_37380 (QEF99672.1): hypothetical protein. predicted role: biosynthetic; domains NasY
- Mal15_37390 (QEF99673.1): putative efflux pump membrane fusion protein. predicted role: transport
- czcA_2 (Mal15_37400, QEF99674.1): Cobalt-zinc-cadmium resistance protein CzcA. predicted role: transport
- Mal15_37410 (QEF99675.1): putative efflux pump membrane fusion protein. predicted role: transport
- czcA_3 (Mal15_37420, QEF99676.1): Cobalt-zinc-cadmium resistance protein CzcA. predicted role: transport
- Mal15_37430 (QEF99677.1): hypothetical protein. predicted role: biosynthetic; domains NasY

References: PMID 32958819, doi:10.1038/s42003-020-0993-2